MNXR144908: protein N6-(octanoyl)lysine:sulfur sulfurtransferase

Reaction: 2 5'-deoxyadenosine (MNXM1103313) + 2 L-methionine (MNXM738804) + Protein N6-(lipoyl)lysine (MNXM741254) = 2 sulfur (MNXM1107418) + 2 S-adenosyl-L-methionine (MNXM1363767) + Protein N6-(octanoyl)lysine (MNXM4090)
Not balanced or not checked.
Compounds:
- 5'-deoxyadenosine (MNXM1103313; chebi:17319), C10H13N5O3, charge 0, SMILES C[C@H]1O[C@@H](N2C=NC3=C2N=CN=C3N)[C@H](O)[C@@H]1O
- L-methionine (MNXM738804; chebi:57844), C5H11NO2S, charge 0, SMILES CSCC[C@H]([NH3+])C(=O)[O-]
- Protein N6-(lipoyl)lysine (MNXM741254; seedM:cpd14954), C8H14NOS2*, charge 0, SMILES [*]NC(=O)CCCCC1CCSS1
- sulfur (MNXM1107418; chebi:26833), S, charge 0, SMILES S
- S-adenosyl-L-methionine (MNXM1363767; chebi:59789), C15H23N6O5S, charge 1, SMILES C[S+](CC[C@H]([NH3+])C(=O)[O-])C[C@H]1O[C@@H](N2C=NC3=C2N=CN=C3N)[C@H](O)[C@@H]1O
- Protein N6-(octanoyl)lysine (MNXM4090; chebi:80398), C8H16NO*, charge 0, SMILES [*]NC(=O)CCCCCCC
EC numbers: 2.8.1.8 (lipoyl synthase)

The same reaction in each source database:
- ModelSEED rxn14033 (protein N6-(octanoyl)lysine:sulfur sulfurtransferase; LIP1 (LIPOIC ACID SYNTHASE 1); R07767; lipoic acid synthase): 2 S-Adenosyl-L-methionine + 2 S + Protein N6-(octanoyl)lysine = 2 L-Methionine + 2 5'-Deoxyadenosine + Protein N6-(lipoyl)lysine
- ModelSEED rxn31346 (LIP1 (LIPOIC ACID SYNTHASE 1); lipoic acid synthase; LIP1 (LIPOIC ACID SYNTHASE 1); R_R07767_c; lipoic acid synthase; protein N6-(octanoyl)lysine:sulfur sulfurtransferase): 2 S-Adenosyl-L-methionine + 2 S + Protein N6-(octanoyl)lysine = 2 L-Methionine + 2 5'-Deoxyadenosine + Protein N6-(lipoyl)lysine
